Regulator: HLTF (helicase like transcription factor)
Species: Homo sapiens
Database: CollecTRI2
Regulator class: candidate transcription cofactor
Content: signed links from curated resources and from text mining of abstracts (ExTRI2); counts in brackets are statements of an increase or a decrease

Activated targets (7):
- HBB (hemoglobin subunit beta): ExTRI2, SIGNOR (5 up, 0 down); PMID 11756191
- MYH7B (myosin heavy chain 7B): ExTRI2; PMID 24278285
- OCA2 (OCA2 melanosomal transmembrane protein): ExTRI2, TRRUST, SIGNOR (4 up, 0 down); PMID 22234890, 19619260
- RAD21 (RAD21 cohesin complex component): ExTRI2; PMID 23826137
- REG1B (regenerating family member 1 beta): ExTRI2 (2 up, 0 down); PMID 30694514, 29090282
- SERPINE1 (serpin family E member 1): ExTRI2, TFactS, NTNU Curated (13 up, 0 down); PMID 20388495, 8672239, 9427542, 9245437, 10391891, 9570152
- SMC2 (structural maintenance of chromosomes 2): ExTRI2; PMID 23826137

Repressed targets (15):
- ACKR3 (atypical chemokine receptor 3): ExTRI2; PMID 29975766
- BAX (BCL2 associated X, apoptosis regulator): ExTRI2; PMID 22309278
- BCL2 (BCL2 apoptosis regulator): ExTRI2; PMID 22309278
- COX7C (cytochrome c oxidase subunit 7C): ExTRI2; PMID 31461471
- COXFA4 (cytochrome c oxidase associated subunit FA4): ExTRI2; PMID 31461471
- IL33 (interleukin 33): ExTRI2; PMID 6551699
- IL6 (interleukin 6): ExTRI2; PMID 34010296
- MTOR (mechanistic target of rapamycin kinase): ExTRI2; PMID 36822623
- NDUFB6 (NADH:ubiquinone oxidoreductase subunit B6): ExTRI2; PMID 31461471
- NOS2 (nitric oxide synthase 2): ExTRI2; PMID 34010296
- NRSN2 (neurensin 2): ExTRI2 (0 up, 4 down); PMID 33742167, 33723417
- NUP62 (nucleoporin 62): ExTRI2; PMID 36822623
- UQCR11 (ubiquinol-cytochrome c reductase, complex III subunit XI): ExTRI2; PMID 31461471
- VIM (vimentin): ExTRI2; PMID 30320371
- ZEB1 (zinc finger E-box binding homeobox 1): ExTRI2; PMID 30320371

Targets with no sign in the literature, given a negative sign by the database's default rules (7):
- HERC2 (HECT and RLD domain containing E3 ubiquitin protein ligase 2): ExTRI2, TRRUST; PMID 22234890
- HPSE (heparanase): ExTRI2; PMID 29955035
- WT1 (WT1 transcription factor): ExTRI2; PMID 24278285
- PRL (prolactin): ExTRI2; PMID 21507896
- GATA4 (GATA binding protein 4): ExTRI2; PMID 24278285
- HIF1A (hypoxia inducible factor 1 subunit alpha): ExTRI2; PMID 29975766, 24278285
- HOXA2 (homeobox A2): ExTRI2; PMID 20542577
